MNXR104680: Triacylglycerol acylhydrolase (18:0/18:1(9Z)/18:1(9Z))

Reaction: (9Z)-octadecenoate (MNXM1364393) + 1,2-Diacyl-sn-glycerol (1-octadecanoyl,2-(9Z)-octadecenoyl, 18:0/18:1(9Z)) (MNXM145575) = Triacylglycerol (18:0/18:1(9Z)/18:1(9Z)) (MNXM730415) + H2O (WATER)
Not balanced or not checked.
Compounds:
- (9Z)-octadecenoate (MNXM1364393; chebi:30823), C18H33O2, charge -1, SMILES CCCCCCCC/C=C\CCCCCCCC(=O)[O-]
- 1,2-Diacyl-sn-glycerol (1-octadecanoyl,2-(9Z)-octadecenoyl, 18:0/18:1(9Z)) (MNXM145575; biggM:12dgr1801819Z)
- Triacylglycerol (18:0/18:1(9Z)/18:1(9Z)) (MNXM730415; biggM:tag1801819Z1819Z)
- H2O (WATER; mnx:WATER), H2O, charge 0, SMILES [H]O[H]

The same reaction in each source database:
- BiGG TAGAH1801819Z1819Z (Triacylglycerol acylhydrolase (18:0/18:1(9Z)/18:1(9Z))): H+ + 1,2-Diacyl-sn-glycerol (1-octadecanoyl,2-(9Z)-octadecenoyl, 18:0/18:1(9Z)) + Octadecenoate (18:1(9Z)) = H2O H2O + Triacylglycerol (18:0/18:1(9Z)/18:1(9Z))
